λ-carrageenan degradation (MetaCyc pathway)

2 reactions in ModelSEED biochemistry, ordered through shared intermediates.

1. H2O + Lambda-Carrageenan <=> neo-lambda-carratetraose + neo-lambda-carrahexaose
  endo-(1->4)-beta-carrageenose 2,6,2'-trisulfate-hydrolase, rxn17940; EC 3.2.1.162
2. H2O + neo-lambda-carrahexaose <=> neo-lambda-carratetraose + neo-lambda-carrabiose
  RXN-12428.c, rxn22896; EC 3.2.1.162; dG'0 3.9 +/- 0.5 kcal/mol (eQuilibrator)

Classes: Carrageenan Degradation; Polysaccharide Degradation; Polymeric Compound Degradation; Carbohydrate Degradation; Degradation/Utilization/Assimilation